Possible Homo sapiens genes, matched automatically to the figure's text: FAS, NOX4, FADD
Possible Mus musculus genes, matched automatically to the figure's text: Fasl, Fas, Nox4, Fadd

Caption: Pathways involved in polymyxin-induced nephrotoxicity and the potential nephro-protective mechanism of curcumin. Colistin extensively accumulates in kidney tubular cells via receptor-mediated uptake, megalin, peptide transporter 2 (PEPT2) and the carnitine/organic cation transporter 2 (OCTN2). Intracellular colistin accumulation in kidney tubular cells induces the production of ROS, mitochondrial dysfunction and triggers a series of signaling cascades (e.g., cell cycle arrest, p53, nuclear factor kappa B [NF-κB] and mitogen-activated protein kinase [MAPK], nuclear factor erythroid 2-related factor 2 [Nrf2]/heme oxygenase-1 [HO-1] pathways). The activation of the transforming growth factor (TGF)-β/nicotinamide adenine dinucleotide 3-phosphate oxidase-4 (NOX-4) pathway contributes to oxidative stress by promoting ROS production. All three major apoptosis pathways (e.g., mitochondrial, death receptor and endoplasmic reticulum pathways) participated in colistin-induced nephrotoxicity. Curcumin treatment improved colistin-induced nephrotoxicity by targeting the NF-kB mediated inflammatory response, oxidative stress and upregulating the antioxidant Nrf2/HO-1 pathways.
Paper: Polymyxins–Curcumin Combination Antimicrobial Therapy: Safety Implications and Efficacy for Infection Treatment. Chongshan Dai, et al. Antioxidants (Basel). 2020 Jun;9(6):506. PMC7346118, F3
Pathway figure: Pathways involved in polymyxin-induced nephrotoxicity and the potential nephro-protective mechanism of curcumin
